MNXR135486: cellobiose dehydrogenase (acceptor)

Reaction: hydroquinone = 1,4-benzoquinone
Not balanced or not checked.
EC numbers: 1.1.99.18 (cellobiose dehydrogenase (acceptor))

The same reaction in each source database:
- ModelSEED rxn07087: 2 H+ + Chinone = Quinol
